MNXR133951: membrane alanyl aminopeptidase

Reaction: DL-alanyl-DL-phenylalanine (MNXM1371215) + H2O (WATER) = alanine (MNXM733981) + L-phenylalanine (MNXM741664)
Mass and charge balanced.
Compounds:
- DL-alanyl-DL-phenylalanine (MNXM1371215; chebi:137013), C12H16N2O3, charge 0, SMILES CC(N)C(=O)NC(CC1=CC=CC=C1)C(=O)O
- H2O (WATER; mnx:WATER), H2O, charge 0, SMILES [H]O[H]
- alanine (MNXM733981; chebi:16449), C3H7NO2, charge 0, SMILES CC(N)C(=O)O
- L-phenylalanine (MNXM741664; chebi:58095), C9H11NO2, charge 0, SMILES [NH3+][C@@H](CC1=CC=CC=C1)C(=O)[O-]
EC numbers: 3.4.11.2 (membrane alanyl aminopeptidase); 3.4.13

The same reaction in each source database:
- SABIO-RK 9735: H2O + Ala-Phe = Alanine + Phenylalanine
